# SO0072 regulon

Organism: Shewanella piezotolerans WP3
Source: RegPrecise 3
Regulator type: Transcription factor
Regulation mode: repressor
Size: 6 genes in 2 operons
Method: comparative genomics reconstruction; positions are relative to the first gene's start codon

Regulated operons:
Operon SO0072-SO0073-SO0074
  Site: TGTATCAATGTATTAATACA at -34 (score 7.1)
  SO0072 (swp_0109): Transcriptional regulator, GntR family, YtrA subfamily
  SO0073 (swp_0110): ABC transporter, ATP-binding protein
  SO0074 (swp_0111): ABC transporter permease protein
Operon PF00561-COG4555-COG1668
  Site: TGTATTAATACATTGATACA at -133 (score 7.1)
  PF00561 (swp_0108): Hydrolase, alpha/beta hydrolase fold family
  COG4555 (swp_0106): Putative ABC-type Na+ transport system, ATPase component
  COG1668 (swp_0105): Predicted ABC-type Na+ efflux pump, permease component

Biological process: Hypothetical ABC transporter
Regulator family: GntR/Others
Regulator locus tag: swp_0109
Regulog: SO0072 - Shewanellaceae
